SynGO synapse annotation of D7PBZ9
GO-CAM causal activity model. Organism: Carassius auratus.
Rationale: A peptide derived from the SNARE domain of syntaxin 3B inhibits functional refilling in bipolar neurons. The amplitude of the exocytotic response evoked by the first depolarization was not significantly different between cells dialysed with the syntaxin 3B SNARE peptide (ΔCm=138±27.4 fF, n=5) and the scrambled peptide (ΔCm=162±22.2 fF, n=5). Upon subsequent stimulation rundown in Six-3b peptide dialysed terminals declined more than scrambled peptide. 19/6/2018 Pim - From abstract: "Synaptic vesicle exocytosis in conventional synapses is mediated by the interaction between the synaptic vesicle protein synaptobrevin2/VAMP2 and the plasma membrane proteins syntaxin 1 and SNAP-25 (reviewed in: Rizo and Rosenmund, 2008; Südhof and Rothman, 2009). These vesicular and plasma membrane proteins interact via the so called SNARE (soluble N-ethylmaleimide-sensitive factor attachment protein receptor) domains and are thought to catalyze synaptic vesicle exocytosis. Ribbon synapses in the mammalian retina contain synaptobrevin2/VAMP2 and SNAP-25, but lack syntaxin 1. Instead, they contain the related isoform syntaxin 3B (Curtis et al., 2008; Sherry et al., 2006; Morgans et al. 1996,).". Experimental description: M&M: Goldfish (Carassius auratus) bipolar neurons

Annotated activities:
1. activity of D7PBZ9 [PMID 20060037]
   part of: synaptic vesicle exocytosis [PMID 20060037]

Gene products: D7PBZ9